(R)- and (S)-3-hydroxybutanoate biosynthesis (engineered) (MetaCyc pathway; reactions matched in BKMS-react)

1. 2 acetyl-CoA = CoA + acetoacetyl-CoA
   enzyme: acetyl-CoA C-myristoyltransferase (EC 2.3.1.155) [Homo sapiens SCP2, ACAA1; Mus musculus Scp2, Acaa1a, Acaa1b]; acetyl-CoA C-acyltransferase (EC 2.3.1.16) [Homo sapiens HADHB, SCP2, ACAA1, ACAA2; Mus musculus Hadhb, Scp2, Acaa1a, Acaa1b, Acaa2; Saccharomyces cerevisiae S288C POT1; Escherichia coli K-12 fadA, fadI; Arabidopsis thaliana KAT1, PED1, KAT5; Bacillus subtilis subsp. subtilis str. 168 fadA]; [acyl-carrier-protein] S-acetyltransferase (EC 2.3.1.38) [Homo sapiens FASN; Mus musculus Fasn; Saccharomyces cerevisiae S288C FAS1]; acetyl-CoA C-acetyltransferase (EC 2.3.1.9) [Homo sapiens ACAT2, ACAA1, ACAT1, ACAA2; Mus musculus Acat2, Acaa1a, Acaa1b, Acat1, Acaa2; Saccharomyces cerevisiae S288C ERG10; Escherichia coli K-12 atoB, yqeF; Arabidopsis thaliana ACCT1, ACCT2; Bacillus subtilis subsp. subtilis str. 168 mmgA]; hydroxymethylglutaryl-CoA reductase (NADPH) (EC 1.1.1.34) [Homo sapiens HMGCR; Mus musculus Hmgcr; Saccharomyces cerevisiae S288C HMG1, HMG2; Arabidopsis thaliana HMG1, HMG2]
   note: natural substrates
   ids: KEGG R00238; MetaCyc ACETYL-COA-ACETYLTRANSFER-RXN; SABIO-RK 531; BRENDA BR44092
2. (S)-3-hydroxybutyryl-CoA + NAD+ = acetoacetyl-CoA + NADH
   enzyme: 3-hydroxybutyryl-CoA dehydrogenase (EC 1.1.1.157) [Bacillus subtilis subsp. subtilis str. 168 mmgB]; 3-hydroxy-2-methylbutyryl-CoA dehydrogenase (EC 1.1.1.178) [Homo sapiens HSD17B10; Mus musculus Hsd17b10]; 3-hydroxyacyl-CoA dehydrogenase (EC 1.1.1.35) [Homo sapiens EHHADH, HSD17B10, HADH; Mus musculus Ehhadh, Hsd17b10, Hadh; Escherichia coli K-12 fadB, fadJ; Arabidopsis thaliana AIM1, MFP2; Bacillus subtilis subsp. subtilis str. 168 fadN]; acetoacetyl-CoA reductase (EC 1.1.1.36)
   note: natural substrates
   ids: KEGG R01975; MetaCyc RXN-11662; SABIO-RK 2018; BRENDA BS188053
3. 3-hydroxybutyryl-CoA + H2O = CoA + 3-hydroxybutanoate
   enzyme:  (EC 3.1.2); palmitoyl-CoA hydrolase (EC 3.1.2.2) [Homo sapiens ACOT11, ACOT13, ACOT1, ACOT2, ACOT4, ACOT8, ACOT9, BAAT, ACOT7, MBLAC2, PLA2G6, PPT1; Mus musculus Acot11, Acot13, Acot1, Acot2, Acot3, Acot5, Acot8, Acot9, Baat, Acot7, Mblac2, Pla2g6; Saccharomyces cerevisiae S288C TES1; Escherichia coli K-12 tesA; Arabidopsis thaliana ACH2]; acyl-CoA hydrolase (EC 3.1.2.20) [Saccharomyces cerevisiae S288C ATF1; Escherichia coli K-12 tesB, yigI; Arabidopsis thaliana CNTE1, ACH2]; 3-hydroxyisobutyryl-CoA hydrolase (EC 3.1.2.4) [Homo sapiens HIBCH; Mus musculus Hibch; Saccharomyces cerevisiae S288C EHD3; Arabidopsis thaliana CHY1, At2g30650, At2g30660]; no enzyme assigned
   note: natural substrates
   ids: MetaCyc RXN-14255; SABIO-RK 12736; BRENDA BS360747
4. L-3-hydroxybutyryl-CoA + H2O = CoA + L-3-hydroxybutyrate
   enzyme:  (EC 3.1.2); 3-hydroxyisobutyryl-CoA hydrolase (EC 3.1.2.4) [Homo sapiens HIBCH; Mus musculus Hibch; Saccharomyces cerevisiae S288C EHD3; Arabidopsis thaliana CHY1, At2g30650, At2g30660]
   note: natural substrates
   ids: MetaCyc RXN-14251; BRENDA BS364473
5. acetoacetyl-CoA + NADPH + H+ = (3R)-3-hydroxybutyryl-CoA + NADP+
   enzyme: 3-oxoacyl-[acyl-carrier-protein] reductase (EC 1.1.1.100) [Homo sapiens CBR4, FASN; Mus musculus Cbr4, Fasn; Saccharomyces cerevisiae S288C OAR1, FAS2; Escherichia coli K-12 fabG; Arabidopsis thaliana At1g24360; Bacillus subtilis subsp. subtilis str. 168 fabG]; 3-hydroxybutyryl-CoA dehydrogenase (EC 1.1.1.157) [Bacillus subtilis subsp. subtilis str. 168 mmgB]; acetoacetyl-CoA reductase (EC 1.1.1.36)
   note: natural substrates
   ids: KEGG R01977,R05576; MetaCyc RXN-5901; SABIO-RK 5178; BRENDA BS188074,BS383049
Gene names in square brackets are Swiss-Prot proteins with that EC number.